Text mining of the figure suggests these Homo sapiens genes: EGF, IGF1, HRG, MTOR

Caption: Progesterone/progesterone receptor signaling in lung cancer. The growth factor receptor signaling is stimulated by its ligands (e.g. EGF, IFG-1, HRG), resulting in the activation of MAPK-related pathways and the subsequent stimulation of both (1) the ligand independent receptor activation and (2) the AKT/mTOR pathway, which increases and suppresses PR expression, respectively. In addition, estrogen and progesterone promote VEGF in lung cancer. (A color version of this figure is available in the online journal.)AKT: AKT Serine/Threonine Kinase 1; E: estrogen; EGF: epidermal growth factor; ERβ: estrogen receptor β; GFR: growth factor receptor; HRG: histidine rich glycoprotein; IGF-1: insulin-like growth factor 1; MAPK: mitogen-activated protein kinases; mTOR: mechanistic target of rapamycin; P: progesterone; PI3K: phosphoinositide-3 kinase; PR: progesterone receptor; PRE: progesterone response elements; VEGF: vascular endothelial growth factor.
Paper: Role of sex hormones in lung cancer. Nathalie Fuentes, et al. Exp Biol Med (Maywood). 2021 Oct;246(19):2098-2110. PMC8524770, F4
Pathway figure: Sex hormones in lung cancer
